1-O-(alk-1Z-enyl)-2-acyl-sn-glycerol
====================================

SwissLipids class SLM:000117146.
Abbreviation: DAG(P-) | DG(P-)
Synonyms: Diacylglycerol (P-)
Parent class: 1(3)-O-(alk-1-enyl)-2-acylglycerol
Formula: C6H8O4R2
SMILES: OC[C@@H](COC=C/[*])OC([*])=O
ChEBI: CHEBI:77296
Lipid structures in the class: 918